References for The Acetate Uptake Transporter (AceTr) Family (TC 2.A.96)
============================================================

Alves, R., M. Sousa-Silva, D. Vieira, P. Soares, Y. Chebaro, M.C. Lorenz, M. Casal, I. Soares-Silva, and S. Paiva. (2020). Carboxylic Acid Transporters in Pathogenesis. mBio 11:.
Augstein, A., K. Barth, M. Gentsch, S.D. Kohlwein, and G. Barth. (2003). Characterization, localization and functional analysis of Gpr1p, a protein affecting sensitivity to acetic acid in the yeast Yarrowia lipolytica. Microbiology 149: 589-600.
Dong, X.Q., J.Y. Lin, P.F. Wang, Y. Li, J. Wang, B. Li, J. Liao, and J.X. Lu. (2021). Solid-State NMR Studies of the Succinate-Acetate Permease from Citrobacter Koseri in Liposomes and Native Nanodiscs. Life (Basel) 11:.
Ferrada, E. and G. Superti-Furga. (2022). A structure and evolutionary-based classification of solute carriers. iScience 25: 105096.
Flipphi, M., X. Robellet, E. Dequier, X. Leschelle, B. Felenbok, and C. Vélot. (2006). Functional analysis of alcS, a gene of the alc cluster in Aspergillus nidulans. Fungal Genet Biol 43: 247-260.
Gentsch, M., M. Kuschel, S. Schlegel, and G. Barth. (2007). Mutations at different sites in members of the Gpr1/Fun34/YaaH protein family cause hypersensitivity to acetic acid in Saccharomyces cerevisiae as well as in Yarrowia lipolytica. FEMS Yeast Res 7: 380-390.
Guaragnella, N. and R.A. Butow. (2003). ATO3 encoding a putative outward ammonium transporter is an RTG-independent retrograde responsive gene regulated by GCN4 and the Ssy1-Ptr3-Ssy5 amino acid sensor system. J. Biol. Chem. 278: 45882-45887.
Guo, H., T. Huang, J. Zhao, H. Chen, and G. Chen. (2018). Fungi short-chain carboxylate transporter: shift from microbe hereditary functional component to metabolic engineering target. Appl. Microbiol. Biotechnol. 102: 4653-4662.
Paiva, S., F. Devaux, S. Barbosa, C. Jacq, and M. Casal. (2004). Ady2p is essential for the acetate permease activity in the yeast Saccharomyces cerevisiae. Yeast 21: 201-210.
Rendulić, T., J. Alves, J. Azevedo-Silva, I. Soares-Silva, and M. Casal. (2021). New insights into the acetate uptake transporter (AceTr) family: Unveiling amino acid residues critical for specificity and activity. Comput Struct Biotechnol J 19: 4412-4425.
Ribas, D., I. Soares-Silva, D. Vieira, M. Sousa-Silva, J. Sá-Pessoa, J. Azevedo-Silva, S.C. Viegas, C.M. Arraiano, G. Diallinas, S. Paiva, P. Soares, and M. Casal. (2019). The acetate uptake transporter family motif "NPAPLGL(M/S)" is essential for substrate uptake. Fungal Genet Biol 122: 1-10.
Ricicová, M., H. Kucerová, L. Váchová, and Z. Palková. (2007). Association of putative ammonium exporters Ato with detergent-resistant compartments of plasma membrane during yeast colony development: pH affects Ato1p localisation in patches. Biochim. Biophys. Acta. 1768: 1170-1178.
Robellet, X., M. Flipphi, S. Pégot, A.P. Maccabe, and C. Vélot. (2008). AcpA, a member of the GPR1/FUN34/YaaH membrane protein family, is essential for acetate permease activity in the hyphal fungus Aspergillus nidulans. Biochem. J. 412: 485-493.
Sa-Pessoa J., Paiva S., Ribas D., Silva IJ., Viegas SC., Arraiano CM. and Casal M. (2013). SATP (YaaH), a succinate-acetate transporter protein in Escherichia coli. Biochem J. 454(3):585-95.
Sun, P., J. Li, X. Zhang, Z. Guan, Q. Xiao, C. Zhao, M. Song, Y. Zhou, L. Mou, M. Ke, L. Guo, J. Geng, and D. Deng. (2018). Crystal structure of the bacterial acetate transporter SatP reveals that it forms a hexameric channel. J. Biol. Chem. [Epub: Ahead of Print]
Wu, M., L. Sun, Q. Zhou, Y. Peng, Z. Liu, and S. Zhao. (2019). Molecular Mechanism of Acetate Transport through the Acetate Channel SatP. J Chem Inf Model. [Epub: Ahead of Print]